MNXR112802: 2-amino-5-formylamino-6-(5-phospho-D-ribosylamino)pyrimidin-4(3H)-one amidohydrolase

Reaction: 2,5-diamino-6-hydroxy-4-(5-phosphoribosylamino)-pyrimidine + H(+) + formate = 2-amino-5-formylamino-6-(5-phospho-D-ribosylamino)pyrimidin-4(3H)-one + H2O
Mass and charge balanced.
EC numbers: 3.5.1.102 (2-amino-5-formylamino-6-ribosylaminopyrimidin-4(3H)-one 5'-monophosphate deformylase)

The same reaction in each source database:
- KEGG R09374 (2-amino-5-formylamino-6-(5-phospho-D-ribosylamino)pyrimidin-4(3H)-one amidohydrolase): 2-Amino-5-formylamino-6-(5-phospho-D-ribosylamino)pyrimidin-4(3H)-one + H2O <=> 2,5-Diamino-6-(5-phospho-D-ribosylamino)pyrimidin-4(3H)-one + Formate
- MetaCyc RXN-10056: 2-amino-5-formylamino-6-(5-phospho-D-ribosylamino)pyrimidin-4(3H)-one + H2O => H+ + 2,5-diamino-6-(5-phospho-D-ribosylamino)pyrimidin-4(3H)-one + formate
- Rhea 27282: 2-amino-5-formylamino-6-(5-phospho-D-ribosylamino)pyrimidin-4(3H)-one + H2O = 2,5-diamino-6-(1-D-ribosylamino)pyrimidin-4(3H)-one 5'-phosphate + formate + H(+)
- ModelSEED rxn16215 (2-amino-5-formylamino-6-(5-phospho-D-ribosylamino)pyrimidin-4(3H)-one amidohydrolase; 2-amino-5-formylamino-6-ribosylaminopyrimidin-4(3H)-one 5'-monophosphate deformylase; ArfB; R09374): H2O + 2-Amino-5-formylamino-6-(5-phosphoribosylamino)pyrimidin-4(3H)-one = Formate + H+ + 2,5-Diamino-6-(5'-phosphoribosylamino)-4-pyrimidineone
